NDFIP1 (Homo sapiens): relations recorded in Comparative Toxicogenomics Database
Pathway Commons computed the links between genes from records about chemicals. Many just mean that two genes share a chemical or a treatment in the cited papers.

NDFIP1 changes the state of PTK2 [PMID 26300475].
NDFIP1 controls expression of BAX [PMID 26300475]; BCL2 [PMID 26300475]; SLC6A3.
NDFIP1 has its expression controlled by INS [PMID 28628672]; NOG [PMID 27188386].
NDFIP1 is affected by 3-isobutyl-1-methyl-7H-xanthine [PMID 28628672]; 4,4'-sulfonyldiphenol [PMID 28628672]; Delta(9)-tetrahydrocannabinol [PMID 29691375]; Enterolactone [PMID 19167446]; N-benzyloxycarbonyl-L-leucyl-L-leucyl-L-leucinal [PMID 26300475]; all-trans-retinoic acid [PMID 23724009]; benzo[a]pyrene [PMID 27901495]; bisphenol F [PMID 28628672]; carbamazepine [PMID 25979313]; coumestrol [PMID 19167446]; dexamethasone [PMID 28628672]; diethylstilbestrol [PMID 36621641]; dorsomorphin [PMID 27188386]; fulvestrant [PMID 31601247]; indometacin [PMID 28628672]; levonorgestrel [PMID 19074003]; methylmercury chloride [PMID 28001369]; phenylmercury acetate [PMID 26272509, 27188386]; testosterone undecanoate [PMID 19074003]; uranium atom [PMID 15672453]; urethane [PMID 28818685]; valproic acid [PMID 25979313].